A biosynthetic gene cluster
Organism: Streptomyces albospinus  JCM3399 (NCBI taxon 285515)
Biosynthetic class: PKS, Type II aromatic
Locus: NZ_BMRP01000010.1, positions 68931-87684. Evidence linking the locus to the compound: Enzymatic assays [doi:10.1021/acschembio.3c00248]
Annotation: completeness unknown, quality high, entry pending.

Genes, in cluster order
fabG (IEZ17_RS15975, WP_189300863.1; 240 aa, + strand): 3-oxoacyl-ACP reductase FabG. predicted role: biosynthetic, additional; domain order PKS_KR; EC 1.1.1.100
IEZ17_RS15980 (WP_229852301.1; 495 aa, + strand): UbiD family decarboxylase. EC 4.1.1.-
IEZ17_RS15985 (WP_189300618.1; 479 aa, + strand): class I adenylate-forming enzyme family protein. predicted role: biosynthetic, additional; domain order AMP-binding
IEZ17_RS15990 (WP_189300620.1; 85 aa, + strand): acyl carrier protein. predicted role: biosynthetic, additional; domain order PP-binding
IEZ17_RS15995 (WP_189300622.1; 408 aa, + strand): beta-ketoacyl synthase. predicted role: biosynthetic, additional; domain order PKS_KS(Iterative-KS)
IEZ17_RS16000 (WP_189300624.1; 191 aa, + strand): hypothetical protein
IEZ17_RS16005 (WP_189300626.1; 531 aa, + strand): class I adenylate-forming enzyme family protein. predicted role: biosynthetic, additional; domain order AMP-binding
IEZ17_RS16010 (WP_189300628.1; 179 aa, + strand): hypothetical protein
IEZ17_RS16015 (WP_189300630.1; 236 aa, + strand): disulfide bond formation protein DsbA
IEZ17_RS16020 (WP_189300632.1; 391 aa, + strand): 3-deoxy-7-phosphoheptulonate synthase. EC 2.5.1.54
IEZ17_RS16025 (WP_189300634.1; 1256 aa, + strand): 3-carboxy-cis,cis-muconate cycloisomerase family FAD/NAD(P)-binding protein. predicted role: biosynthetic, additional
IEZ17_RS16030 (WP_189300636.1; 439 aa, + strand): aspartate aminotransferase family protein. predicted role: biosynthetic, additional; domain order Aminotran_3
IEZ17_RS16035 (WP_189300638.1; 198 aa, + strand): 4'-phosphopantetheinyl transferase superfamily protein. predicted role: biosynthetic, additional; domain order ACPS
IEZ17_RS16040 (WP_189300640.1; 797 aa, + strand): hypothetical protein. predicted role: regulatory

References: doi:10.1021/acschembio.3c00248

This cluster makes spinamycin (MIBiG BGC0002959).

Compounds
spinamycin: C16H18N2O3, 286.1317 Da; class Linear polyketide; SMILES C=C/C=C/C=C/C1=CC(NNC(CCC(O)=O)=O)=CC=C1; structure evidence: Mass spectrometry [doi:10.1021/acschembio.3c00248]; database ids pubchem:71436433